MNXR115802: D-arabinokinase (phosphorylating)

Reaction: D-arabinose 5-phosphate (MNXM1137677) + H(+) (MNXM1) + ADP (MNXM40333) = aldehydo-D-arabinose (MNXM1369503) + ATP (MNXM3)
Mass and charge balanced.
Compounds:
- D-arabinose 5-phosphate (MNXM1137677; chebi:57693), C5H9O8P, charge -2, SMILES O=C[C@@H](O)[C@H](O)[C@H](O)COP(=O)([O-])[O-]
- H(+) (MNXM1; mnx:PROTON), H, charge 1, SMILES [H+]
- ADP (MNXM40333; chebi:456216), C10H12N5O10P2, charge -3, SMILES NC1=NC=NC2=C1N=CN2[C@@H]1O[C@H](COP(=O)([O-])OP(=O)([O-])[O-])[C@@H](O)[C@H]1O
- aldehydo-D-arabinose (MNXM1369503; chebi:46983), C5H10O5, charge 0, SMILES O=C[C@@H](O)[C@H](O)[C@H](O)CO
- ATP (MNXM3; chebi:30616), C10H12N5O13P3, charge -4, SMILES NC1=NC=NC2=C1N=CN2[C@@H]1O[C@H](COP(=O)([O-])OP(=O)([O-])OP(=O)([O-])[O-])[C@@H](O)[C@H]1O
EC numbers: 2.7.1.1 (hexokinase); 2.7.1.15 (ribokinase); 2.7.1.54 (D-arabinokinase)

The same reaction in each source database:
- MetaCyc D-ARABINOKINASE-RXN: aldehydo-D-arabinose + ATP = H+ + aldehydo-D-arabinose 5-phosphate + ADP
- SABIO-RK 1723: ATP + D-Arabinose = ADP + D-Arabinose 5-phosphate
- ModelSEED rxn19366 (D-arabinokinase (phosphorylating); ATP:D-arabinose 5-phosphotransferase; D-ARABINOKINASE-RXN.c; D-arabinokinase): ATP + D-ARABINOSE = ADP + H+ + D-Arabinose5-phosphate
